Regulon: Zur regulon
Species: Agrobacterium tumefaciens str. C58 (Cereon)
Database: RegPrecise 3
Biological process: Zinc homeostasis
Effector: Zinc ion, (Zn2+)
Regulator family: FUR
Regulator locus tag: Atu1518
Regulog: Zur - Rhizobiales
Regulator type: Transcription factor
Regulation mode: repressor
Size: 10 genes in 6 operons
Method: comparative genomics reconstruction; positions are relative to the first gene's start codon

Regulated operons:
- yciC. Site: ATAACGTTATTTCATAACAAAAT at -142 (score 5.4). Genes: yciC (Atu4502): Putative zinc chaperone, COG0523 family.
- znuC-znuB-znuA. Sites: GTAACGTAATAACATTACATATG at -203 (score 5.8); TTAATGTTATTTCATTACATATT at -91 (score 5.9); CGAATGTAATAACATTACATATC at -61 (score 5.8). Genes: znuC (Atu3180): Zinc ABC transporter, ATP-binding protein ZnuC; znuB (Atu3179): Zinc ABC transporter, inner membrane permease protein ZnuB; znuA (Atu3178): Zinc ABC transporter, periplasmic-binding protein ZnuA.
- yciC2. Sites: GATATGTAATGTTATTACATTCG at -262 (score 5.9); CATATGTAATGTTATTACGTTAC at -120 (score 5.9). Genes: yciC2 (Atu3181): Putative Putative zinc chaperone, COG0523 family.
- znuA2. Site: TAAATGTAATAACATAACTATAC at -45 (score 5.6). Genes: znuA2 (Atu1521): Zinc ABC transporter, periplasmic-binding protein ZnuA.
- znuC2-znuB2-zur. Site: GTATAGTTATGTTATTACATTTA at -82 (score 5.5). Genes: znuC2 (Atu1520): Zinc ABC transporter, ATP-binding protein ZnuC; znuB2 (Atu1519): Zinc ABC transporter, inner membrane permease protein ZnuB; zur (Atu1518): Zinc uptake regulation protein Zur.
- zinT. Site: GAAATGTAATGTTATTACGTTAC at -58 (score 6.1). Genes: zinT (Atu1049): Candidate zinc-binding lipoprotein ZinT.
